Category: Citrullination
Organism: Homo sapiens
Source: UniProt keyword, keyword

Members (70):
- ALYREF, BCLAF1, CCDC86, CXCL10, CXCL11, CXCL8, DNMT3B, EP300, FLG, FTSJ3, GFAP, H1-0, H1-1, H1-10, H1-2, H1-3, H1-4, H1-5, H1-6, H2AC1, H2AC12, H2AC14, H2AC15, H2AC18, H2AC20, H2AC21, H2AC25, H2AC4, H2AC6, H2AC7, H3-3A, H3-4, H3-5, H3-7, H3C11, H3C15, H3Y1, H3Y2, H4C4, HNRNPU, ING4, KRT1, KRT77, MBP, MYBBP1A, NNMT, NOP2, NRGN, PADI4, PSIP1
- RAB11B, RPL10, RPL13A, RPL19, RPL23A, RPL4, RPS11, RPS19BP1, RPS2, RRP15, RRP1B, RRS1, S100A3, SF3B1, SRRM1, TCHH, TMPO, TRIM28, UTP14A, UTP3